FOXN3 (forkhead box N3)
Signalling relations curated in SPIKE. Organism: Homo sapiens.

- Interacts with: EXOSC8 (Y2H) [PMID 15231747, 17145710]